PGAM5 (phosphoglycerate mutase family member 5)
Signalling relations curated in SPIKE. Organism: Homo sapiens.

Interacts with: SETDB1 (Y2H) [PMID 16169070, 17145710]; HSPA1A (Y2H) [PMID 17145710]; RNPS1 (Y2H) [PMID 17145710]; ZBTB16 (Y2H) [PMID 16169070]